Candidate Homo sapiens genes, from OCR of the figure and alias matching: TSC2, TSC1, BAD, MDM2

Caption: An overview of the key proteins regulated by PKB that are involved in metabolism (yellow); cell cycle progression (green); cellular growth (red); cell survival and apoptosis (blue); angiogenesis (orange) and neurological processes (purple)
Paper: Insights into the PI3-K-PKB-mTOR signalling pathway from small molecules. Richard M. Gunn, et al. J Chem Biol. 2008 Nov;1(1-4):49-62. PMC2698322, Fig. 4
Pathway figure: Key proteins regulated by PKB that are involved in metabolism (yellow); cell cycle progression (green); cellular growth (red); cell survival and apoptosis (blue); angiogenesis (orange) and neurological processes (purple)
